ZNF521 (zinc finger protein 521)
Homo sapiens, CollecTRI2

Regulator class: DNA-binding transcription factor
Content: signed links from curated resources and from text mining of abstracts (ExTRI2); counts in brackets are statements of an increase or a decrease

Activated targets (11):
- SOX1 (SRY-box transcription factor 1): ExTRI2; PMID 26949089
- HDAC4 (histone deacetylase 4): ExTRI2; PMID 36694467
- AKR1B1 (aldo-keto reductase family 1 member B): ExTRI2; PMID 36397644
- CEBPD (CCAAT enhancer binding protein delta): ExTRI2; PMID 26008984
- CCND1 (cyclin D1): ExTRI2, GEREDB (3 up, 1 down); PMID 20951345, 27107743
- FNDC5 (fibronectin type III domain containing 5): ExTRI2 (3 up, 0 down); PMID 26949089
- TFAP2A (transcription factor AP-2 alpha): ExTRI2; PMID 26008984
- SOX3 (SRY-box transcription factor 3): ExTRI2; PMID 26949089
- HOXB5 (homeobox B5): ExTRI2; PMID 37371852
- PAX6 (paired box 6): ExTRI2; PMID 26949089
- ADIPOQ (adiponectin, C1Q and collagen domain containing): ExTRI2; PMID 26008984

Repressed targets (16):
- BCL2 (BCL2 apoptosis regulator): ExTRI2, GEREDB (1 up, 1 down); PMID 20951345
- BGLAP (bone gamma-carboxyglutamate protein): ExTRI2; PMID 28707663
- CTNNB1 (catenin beta 1): ExTRI2; PMID 28707663
- DBH (dopamine beta-hydroxylase): ExTRI2 (1 up, 3 down); PMID 31200001
- EBF1 (EBF transcription factor 1): ExTRI2 (1 up, 4 down); PMID 23569325, 36397644, 29938352, 26788497, 12393497
- GATA1 (GATA binding protein 1): ExTRI2; PMID 19049973
- GYPA (glycophorin A (MNS blood group)): ExTRI2; PMID 19049973
- IBSP (integrin binding sialoprotein): ExTRI2; PMID 28707663
- IHH (Indian hedgehog signaling molecule): ExTRI2; PMID 20951345
- PPARG (peroxisome proliferator activated receptor gamma): ExTRI2 (3 up, 1 down); PMID 26008984, 27864366
- RELA (RELA proto-oncogene, NF-kB subunit): ExTRI2; PMID 33532716
- RUNX2 (RUNX family transcription factor 2): ExTRI2 (1 up, 7 down); PMID 32913476, 26008984, 21173110, 28707663, 20951345
- SP7 (Sp7 transcription factor): ExTRI2; PMID 30567301
- SPP1 (secreted phosphoprotein 1): ExTRI2; PMID 30567301
- WNT2 (Wnt family member 2): ExTRI2; PMID 28707663
- ZNF423 (zinc finger protein 423): ExTRI2, NTNU Curated (0 up, 6 down); PMID 24891617, 35313831, 29938352, 29867779, 33155406, 27864366

Targets with no sign in the literature, given a positive sign by the database's default rules (1):
- PAX5 (paired box 5): ExTRI2; PMID 27107743
